Reaction: 1-Phosphatidyl-1D-myo-inositol 4,5-bisphosphate(20:5(5Z,8Z,11Z,14Z,17Z)/16:1(9Z)) (MNXM1093660) + ADP (MNXM40333) = 1-Phosphatidyl-1D-myo-inositol 4-phosphate(20:5(5Z,8Z,11Z,14Z,17Z)/16:1(9Z)) (MNXM1093678) + ATP (MNXM3)
Not balanced or not checked.
Compounds:
- 1-Phosphatidyl-1D-myo-inositol 4,5-bisphosphate(20:5(5Z,8Z,11Z,14Z,17Z)/16:1(9Z)) (MNXM1093660; biggM:pail45p205n31619Z)
- ADP (MNXM40333; chebi:456216), C10H12N5O10P2, charge -3, SMILES NC1=NC=NC2=C1N=CN2[C@@H]1O[C@H](COP(=O)([O-])OP(=O)([O-])[O-])[C@@H](O)[C@H]1O
- 1-Phosphatidyl-1D-myo-inositol 4-phosphate(20:5(5Z,8Z,11Z,14Z,17Z)/16:1(9Z)) (MNXM1093678; biggM:pail4p205n31619Z)
- ATP (MNXM3; chebi:30616), C10H12N5O13P3, charge -4, SMILES NC1=NC=NC2=C1N=CN2[C@@H]1O[C@H](COP(=O)([O-])OP(=O)([O-])OP(=O)([O-])[O-])[C@@H](O)[C@H]1O

The same reaction in each source database:
- BiGG: ADP C10H12N5O10P2 + H+ + 1-Phosphatidyl-1D-myo-inositol 4,5-bisphosphate(20:5(5Z,8Z,11Z,14Z,17Z)/16:1(9Z)) = ATP C10H12N5O13P3 + 1-Phosphatidyl-1D-myo-inositol 4-phosphate(20:5(5Z,8Z,11Z,14Z,17Z)/16:1(9Z))

Names: Phosphatidylinositol-4-phosphate 5-kinase (20:5(5Z,8Z,11Z,14Z,17Z)/16:1(9Z))

Source identifiers: BiGG PI4P5K_EPA_HDE_c
MetaNetX MNXR160727
